A biochemical reaction

[Equation]
Acyl-CoA + Acetyl-CoA <=> CoA + 3-Oxoacyl-CoA

[Compounds]
* CoA (C00010, C21H36N7O16P3S)
* Acetyl-CoA (C00024, C23H38N7O17P3S)
* Acyl-CoA (C00040, C22H35N7O17P3SR)
* 3-Oxoacyl-CoA (C00264, C24H37N7O18P3SR)

[Substrate-product pairs]
* CoA / Acyl-CoA (RC00004)
* Acetyl-CoA / 3-Oxoacyl-CoA (RC00326)
* Acyl-CoA / 3-Oxoacyl-CoA (RC02997)

[Pathways]
* Fatty acid elongation (map00062)

[Modules]
* Fatty acid elongation in mitochondria (M00085)

The reaction described above: acyl-CoA:acetyl-CoA C-acyltransferase
KEGG reaction R00391

[Enzymes]
* acetyl-CoA C-acyltransferase (EC 2.3.1.16)

[Orthologs]
* acetyl-CoA acyltransferase 2 (ACAA2, K07508): human ACAA2
* acetyl-CoA acyltransferase (HADHB, K07509): human HADHB

[Comment]
* general reaction

[Cross-references]
* RHEA: 21567
